Regulon: FruR regulon
Species: Proteus mirabilis HI4320
Database: RegPrecise 3
Biological process: Central carbohydrate metabolism
Effector: Fructose-1-phosphate; Fructose-1,6-diphosphate
Regulator family: LacI
Regulator locus tag: PMI2080
Regulog: FruR - Enterobacteriales
Regulator type: Transcription factor
Regulation mode: activator (repressor)
Size: 29 genes in 12 operons
Method: comparative genomics reconstruction; positions are relative to the first gene's start codon

Regulated operons:
- adhE. Site: GCTGAAAGGTGTCAGC at -269 (score 4.6). Genes: adhE (PMI1486): Alcohol dehydrogenase (EC 1.1.1.1); Acetaldehyde dehydrogenase (EC 1.2.1.10).
- fruK. Site: TTTGAAACGATTCAGC at -177 (score 4.9). Genes: fruK (PMI2157): 1-phosphofructokinase (EC 2.7.1.56).
- pckA. Site: ACTGATTCGATTTAGC at -209 (score 4.3). Genes: pckA (PMI3015): Phosphoenolpyruvate carboxykinase [ATP] (EC 4.1.1.49).
- pfkA. Site: GTTGAATCAATTCAGC at -119 (score 5.1). Genes: pfkA (PMI3203): 6-phosphofructokinase (EC 2.7.1.11).
- pykF. Site: GTTGAAAGGTTTCAGC at -269 (score 5). Genes: pykF (PMI1405): Pyruvate kinase (EC 2.7.1.40).
- ppsA. Site: GGTTGATCGATTCACC at -124 (score 4.4). Genes: ppsA (PMI1421): Phosphoenolpyruvate synthase (EC 2.7.9.2).
- nirB-nirD-cysG. Site: GCTGAATTGATTAAGC at -93 (score 4.7). Genes: nirB (PMI1479): Nitrite reductase [NAD(P)H] large subunit (EC 1.7.1.4); nirD (PMI1478): Nitrite reductase [NAD(P)H] small subunit (EC 1.7.1.4); cysG (PMI1477): Siroheme synthase / Precorrin-2 oxidase (EC 1.3.1.76) / Sirohydrochlorin ferrochelatase (EC 4.99.1.4) / Uroporphyrinogen-III methyltransferase (EC 2.1.1.107).
- epd-pgk-fbaA. Site: GCTGAACCGTTTCAGT at -135 (score 5.1). Genes: epd (PMI0241): D-erythrose-4-phosphate dehydrogenase (EC 1.2.1.72); pgk (PMI0242): Phosphoglycerate kinase (EC 2.7.2.3); fbaA (PMI0243): Fructose-bisphosphate aldolase class II (EC 4.1.2.13).
- nuoA-nuoB-nuoD-nuoE-nuoF-nuoG-nuoH-nuoI-nuoJ-nuoK-nuoL-nuoM-nuoN. Site: aCTGAcaCGTTTtAGC at -244 (score 4.3). Genes: nuoA (PMI1762): NADH dehydrogenase I chain A; nuoB (PMI1761): NADH dehydrogenase I chain B; nuoD (PMI1760): NADH dehydrogenase I chain C,D; nuoE (PMI1759): NADH dehydrogenase I chain E; nuoF (PMI1758): NADH dehydrogenase I chain F; nuoG (PMI1757): NADH dehydrogenase I chain G; nuoH (PMI1756): NADH dehydrogenase I chain H; nuoI (PMI1755): NADH dehydrogenase I chain I; nuoJ (PMI1754): NADH dehydrogenase I chain J; nuoK (PMI1753): NADH dehydrogenase I chain K; nuoL (PMI1752): NADH dehydrogenase I chain L; nuoM (PMI1751): NADH dehydrogenase I chain M; nuoN (PMI1750): NADH dehydrogenase I chain N.
- tpiA. Site: ATTGAACCGATTAAGC at -160 (score 4.2). Genes: tpiA (PMI3205): Triosephosphate isomerase (EC 5.3.1.1).
- gapA-yeaD. Site: ATTGACACGATTCCGC at -88 (score 3.7). Genes: gapA (PMI1504): NAD-dependent glyceraldehyde-3-phosphate dehydrogenase (EC 1.2.1.12); yeaD (PMI1505): Aldose 1-epimerase family protein YeaD.
- gpmA. Site: GCTTTATCGATTAAGC at -180 (score 4.4). Genes: gpmA (PMI0590): Phosphoglycerate mutase (EC 5.4.2.1).
